cytokine rtk
Organism: Homo sapiens
Source: ICELLNET, functional category of intercellular communication
Parent category: ligand

Members (8):
- CSF1, FLT3LG, IL34, KITLG, PDGFA, PDGFB, PDGFC, PDGFD